# Emestedastat (USAN/INN)
KEGG drug D13200

Properties
- Formula: C19H19N5O2S
- Exact mass: 381.1259
- Mol weight: 381.45

Efficacy
- Dementia therapeutic agent, Hydroxysteroid dehydrogenase inhibitor

Targets
- HSD11B1

Pathways of the targets
- Steroid hormone biosynthesis (hsa00140)
- Metabolism of xenobiotics by cytochrome P450 (hsa00980)

Classification
- Target-based classification of drugs > Enzymes > Oxidoreductases (EC1) > Dehydrogenases > HSD11B1

Comment
- Treatment of Alzheimer's disease, enhancing cognition

Cross-references
- CAS: 1346013-80-6
- PubChem: 520621161
